BMP/retinoic acid-inducible neural-specific protein 2/3
KEGG ortholog K25386
Symbol: BRINP2_3, DBCCR1L, FAM5B_C

[Functional classification]
- KEGG Orthology (KO) > Not Included in Pathway or Brite > Unclassified: signaling and cellular processes > Cell growth

[Genes in model organisms]
- Homo sapiens (human): BRINP3, BRINP2
- Mus musculus (house mouse): Brinp3, Brinp2
- Rattus norvegicus (rat): Brinp2, Brinp3
- Danio rerio (zebrafish): brinp3a.2, brinp2, brinp3a.1

[Cross-references]
- TC: 1.C.39.17

[References]
- Kawano H et al. Identification and characterization of novel developmentally regulated neural-specific proteins, BRINP family. Brain Res Mol Brain Res 125:60-75 (2004) doi:10.1016/j.molbrainres.2004.04.001
- Terashima M et al. Analysis of the expression and function of BRINP family genes during neuronal differentiation in mouse embryonic stem cell-derived neural stem cells. J Neurosci Res 88:1387-93 (2010) doi:10.1002/jnr.22315
